type IV secretion system protein TrbB
KEGG ortholog K20527
Symbol: trbB
EC: 7.4.2.8

## Pathways
* Quorum sensing (map02024)

## Functional classification
* KEGG Orthology (KO) > Brite Hierarchies > Protein families: signaling and cellular processes > Secretion system
* Enzymes > 7. Translocases > 7.4  Catalysing the translocation of amino acids and peptides > 7.4.2  Linked to the hydrolysis of a nucleoside triphosphate > 7.4.2.8  protein-secreting ATPase
* Secretion system > Type IV secretion system > Trb secretion system protein

## Cross-references
* COG: COG4962
* GO: 0008564
* TC: 3.A.7.4

## References
* Alt-Morbe J et al. The conjugal transfer system of Agrobacterium tumefaciens octopine-type Ti plasmids is closely related to the transfer system of an IncP plasmid and distantly related to Ti plasmid vir genes. J Bacteriol 178:4248-57 (1996) PMID:8763954
* Torres Tejerizo G et al. Rhizobial plasmid pLPU83a is able to switch between different transfer machineries depending on its genomic background. FEMS Microbiol Ecol 88:565-78 (2014) doi:10.1111/1574-6941.12325
